superpathway of plastoquinol biosynthesis

Organisms with evidence: Anabaena variabilis, Arabidopsis thaliana col, Chlorogloeopsis fritschii, Desmonostoc muscorum, Mastigocladus laminosus, Spinacia oleracea, Synechococcus elongatus PCC 6301, Synechococcus elongatus PCC 7942, Synechocystis sp. PCC 6803
Source: MetaCyc
The source copy stores no step order; order and directions below are inferred from shared metabolites.

Identifier: PWY-5864
Synonyms: superpathway of plastoquinone biosynthesis
Pathway class: Plastoquinol Biosynthesis
Sub-pathways: 3-(4-hydroxyphenyl)pyruvate biosynthesis; nonaprenyl diphosphate biosynthesis I; plastoquinol-9 biosynthesis I
Linked pathways: L-tyrosine -> L-tyrosine Biosynthesis; geranyl diphosphate -> geranyl diphosphate biosynthesis; (2E,6E)-farnesyl diphosphate -> trans, trans-farnesyl diphosphate biosynthesis; chorismate -> chorismate biosynthesis I
Expected taxonomic range: Phaeophyceae; Rhodophyta; Viridiplantae
References: PMID 7022156, 12123828, 3985624

Summary:
Plastoquinone, like ubiquinone, is a benzoquinone electron carrier. Plastoquinone is a member of the photosynthetic electron transport chain and is also a cofactor involved in the desaturation of phytoene in the synthesis of carotenoid, a photosynthetic pigment. It is found in higher plants, cyanobacteria and red, brown and green algae.

Plastoquinone was isolated originally in in 1946 from alfalfa, but wasn't identified at the time. It was rediscovered in 1959 and its structure described in the same year (see [PMID 7022156]).

The committed step in plastoquinone biosynthesis is condensation of homogentisate (providing the aromatic head) and all-trans-nonaprenyl diphosphate (providing the hydrophobic prenyl tail). An analogous reaction is found in the pathway for vitamin E biosynthesis (tocopherols).

There is some indication that the pathway for plastoquinone biosynthesis in cyanobacteria may be different than that of plants. Inactivation of the cyanobacterial 4-hydroxyphenylpyruvate dioxygenase, which catalyzes the conversion of 4-hydroxyphenylpyruvate to homogentisate, while abolishing tocopherol biosynthesis, had no effect on the synthesis of plastoquinone [PMID 12123828]. This finding suggests that plastoquinone may be synthesized in cyanobacteria by a different pathway. However, such an alternative pathway has not been described.

Reaction steps:
1. L-tyrosine + 2-oxoglutarate <=> 3-(4-hydroxyphenyl)pyruvate + L-glutamate (EC 2.6.1.1, 2.6.1.57, 2.6.1.5, 2.6.1.27; TYROSINE-AMINOTRANSFERASE-RXN)
   enzyme: tyrosine aminotransferase [Prunella vulgaris], encoded by tat (A0A0U1ZFM1); cofactors: pyridoxal 5'-phosphate; located in cytosol
   enzyme: L-tyrosine transaminase, gene not recorded; activated by pyridoxal 5'-phosphate
   enzyme: L-tyrosine:2-oxoglutarate aminotransferase [Saccharomyces cerevisiae], encoded by ARO8 (YGL202W); cofactors: pyridoxal 5'-phosphate
   enzyme: L-tyrosine:2-oxoglutarate aminotransferase [Tapinella panuoides], encoded by atrD (B7STY2)
   enzyme: tyrosine aminotransferase [Pseudomonas aeruginosa], encoded by phhC (PA0870)
   enzyme: L-tyrosine:2-oxoglutarate aminotransferase [Saccharomyces cerevisiae], encoded by ARO9 (YHR137W)
   enzyme: L-tyrosine:2-oxoglutarate aminotransferase [Arabidopsis thaliana], encoded by TAA1 (At1g70560); located in cytoplasm
   enzyme: tyrosine aminotransferase, gene not recorded (protein subunit TAT 2); inhibited by α-aminooxy-β-phenylpropionate, (R)-3-(3,4-dihydroxyphenyl)lactate, carboxymethoxylamine
   enzyme: tyrosine aminotransferase [Homo sapiens], encoded by TAT (P17735); cofactors: pyridoxal 5'-phosphate
   enzyme: tyrosine aminotransferase [Rattus norvegicus], encoded by Tat (P04694); cofactors: pyridoxal 5'-phosphate
   enzyme: tyrosine aminotransferase [Escherichia coli], encoded by aspC (b0928); located in cytosol
   enzyme: tyrosine aminotransferase [Escherichia coli], encoded by tyrB (b4054); cofactors: pyridoxal 5'-phosphate; inhibited by 3-methyl-2-oxobutanoate, L-leucine, L-tyrosine; located in cytosol
   enzyme: tyrosine aminotransferase, gene not recorded (protein subunits of TAT1); inhibited by (R)-3-(3,4-dihydroxyphenyl)lactate, α-aminooxy-β-phenylpropionate, carboxymethoxylamine
   enzyme: tyrosine aminotransferase [Bacillus subtilis], encoded by aroJ
2. 3-(4-hydroxyphenyl)pyruvate + oxygen => CO2 + homogentisate (EC 1.13.11.27; 4-HYDROXYPHENYLPYRUVATE-DIOXYGENASE-RXN)
   enzyme: 4-hydroxyphenylpyruvate dioxygenase [Pseudomonas sp. P.J. 874], encoded by hpd (P80064); cofactors: Fe2+; inhibited by (2,6-difluoro-4-hydroxyphenyl)pyruvate (competitive)
   enzyme: 4-hydroxyphenylpyruvate dioxygenase [Homo sapiens], encoded by HPD (P32754); cofactors: Fe2+, L-ascorbate
   enzyme: 4-hydroxyphenylpyruvate dioxygenase, gene not recorded; cofactors: Fe2+, L-ascorbate; inhibited by sulcotrione
   enzyme: 4-hydroxyphenylpyruvate dioxygenase [Synechocystis sp. PCC 6803], encoded by slr0090
   enzyme: 4-hydroxyphenylpyruvate dioxygenase [Arabidopsis thaliana], encoded by PDS1
3. geranyl diphosphate + 7 isopentenyl diphosphate => all-trans-nonaprenyl diphosphate + 7 diphosphate (EC 2.5.1.84; TRANS-OCTAPRENYLTRANSTRANSFERASE-RXN)
   enzyme: solanesyl diphosphate synthase [Rhodobacter capsulatus], encoded by sds1 (O24743)
4. all-trans-nonaprenyl diphosphate + homogentisate + H+ => 2-methyl-6-all-trans-nonaprenyl-1,4-benzoquinol + CO2 + diphosphate (EC 2.5.1.117; RXN-2761)
   enzyme: homogentisate solanyltransferase, gene not recorded
   follows step 2
5. S-adenosyl-L-methionine + 2-methyl-6-all-trans-nonaprenyl-1,4-benzoquinol => plastoquinol-9 + S-adenosyl-L-homocysteine + H+ (EC 2.1.1.295; RXN-2762)
   enzyme: 2-methyl-6-solanyl-1,4-benzoquinone methyltransferase [Synechocystis sp. PCC 6803], encoded by sll0418
   enzyme: 2-methyl-6-solanyl-1,4-benzoquinol methyltransferase, gene not recorded (protein 2-methyl-6-phytyl-1,4-hydroquinone methyltransferase)
   enzyme: 2-methyl-6-solanyl-1,4-benzoquinol methyltransferase [Arabidopsis thaliana], encoded by VTE3; located in chloroplast

Genes (18): tat, ARO8, atrD, phhC, ARO9, TAA1, TAT, Tat, aspC, tyrB, aroJ, hpd, HPD, slr0090, PDS1, sds1, sll0418, VTE3
